MNXR154786: Transport of AspAlaArg, Extracellular

Reaction: PMF (MNXM01) [side 1] + Asparaginyl-Alanyl-Arginine (MNXM744646) [side 1] = PMF (MNXM01) [side 2] + Asparaginyl-Alanyl-Arginine (MNXM744646) [side 2]
Mass and charge balanced. Transport between compartments.

The same reaction in each source database:
- BiGG ASPALAARGt (Transport of AspAlaArg, Extracellular): H+ [cytosol] + Asparaginyl-Alanyl-Arginine [cytosol] = H+ [extracellular] + Asparaginyl-Alanyl-Arginine [extracellular]
- VMH ASPALAARGt: h [extracellular] + Asparaginyl-Alanyl-Arginine [extracellular] => h [cytosol] + Asparaginyl-Alanyl-Arginine [cytosol]
